# Abscisic alcohol <=> Abscisate
KEGG reaction R06959

[Equation]
Abscisic alcohol <=> Abscisate

[Compounds]
Abscisate (C06082, C15H20O4)
Abscisic alcohol (C13456, C15H22O3)

[Substrate-product pairs]
Abscisate / Abscisic alcohol (RC01621)

[Pathways]
Carotenoid biosynthesis (map00906)

[Comment]
oxidoreduction
possibly multi-step reaction
